ST13 (suppression of tumorigenicity 13 (colon carcinoma) (Hsp70 interacting protein))
Signalling relations curated in SPIKE. Organism: Homo sapiens.

- Interacts with: IKBKE (Y2H) [PMID 17145710]; MAP3K3 (Y2H) [PMID 14743216, 17145710]; HSPA1A (IP) [PMID 16713569]; CD101 (IP) [PMID 16169070]; BAG1 (IP) [PMID 11741305, 16189514]; NME2 (Y2H) [PMID 17145710]; OLFM2 (IP) [PMID 16169070]; PRKAB1 (Y2H) [PMID 17145710]; HSP90AA1 (IP) [PMID 16189514]; GABARAPL2 (Y2H) [PMID 17145710]; TRAF6 (Y2H) [PMID 17145710]; SMAD2 (Y2H) [PMID 15231748]; TNFRSF14 (Y2H) [PMID 17145710]; CDC42 (Y2H) [PMID 20936779]